MNXR149094: Enoyl-[acyl-carrier-protein] reductase (NADPH) (n-C16:0)

Reaction: NADP(+) + palmitoyl-[acyl-carrier protein] = trans-Hexadec-2-enoyl-[acp] + NADPH
Not balanced or not checked.
EC numbers: 1.3.1.-; 1.3.1.10 (enoyl-[acyl-carrier-protein] reductase (NADPH, Si-specific)); 1.3.1.104 (enoyl-[acyl-carrier-protein] reductase); 1.3.1.39 (enoyl-[acyl-carrier-protein] reductase (NADPH, Re-specific)); 2.3.1.85 (fatty-acid synthase system)

The same reaction in each source database:
- BiGG EAR160y (Enoyl-[acyl-carrier-protein] reductase (NADPH) (n-C16:0)): Nicotinamide adenine dinucleotide phosphate + Palmitoyl-ACP (n-C16:0ACP) = H+ + Nicotinamide adenine dinucleotide phosphate - reduced + Trans-Hexadec-2-enoyl-[acyl-carrier protein]
- BiGG EAR160y_1 (Enoyl-[acyl-carrier-protein] reductase (NADPH) (n-C16:0)): Nicotinamide adenine dinucleotide phosphate + Palmitoyl-ACP (n-C16:0ACP) = H+ + Nicotinamide adenine dinucleotide phosphate - reduced + Trans-Hexadec-2-enoyl-[acyl-carrier protein]
- KEGG R04970 (hexadecanoyl-[acp]:NADP+ trans-2-oxidoreductase): Hexadecanoyl-[acp] + NADP+ <=> trans-Hexadec-2-enoyl-[acp] + NADPH + H+
- ModelSEED rxn05354 (Hexadecanoyl-[acyl-carrier protein:malonyl-CoA C-acyltransferase(decarboxylating, oxoacyl- and enoyl-reducing and thioester-hydrolysing); C-acyltransferase(decarboxylating, oxoacyl- and enoyl-reducing and; Enoyl-[acyl-carrier protein] reductase [NADPH, B-specific]; Enoyl-[acyl-carrier-protein] reductase [NADH]; Hexadecanoyl-[acyl-carrier protein:malonyl-CoA; R04970; hexadecanoyl-[acp]:NADP+ trans-2-oxidoreductase; thioester-hydrolysing)): NADP + hexadecanoyl-acp = NADPH + H+ + (2E)-Hexadecenoyl-[acp]
- ModelSEED rxn30117 (Enoyl-[acyl-carrier protein] reductase [NADPH, B-specific], mitochondrial; C-acyltransferase(decarboxylating, oxoacyl- and enoyl-reducing and; ETR1_7; Enoyl-[acyl-carrier protein] reductase [NADPH, B-specific]; Enoyl-[acyl-carrier-protein] reductase [NADH]; Hexadecanoyl-[acyl-carrier protein:malonyl-CoA; Hexadecanoyl-[acyl-carrier protein:malonyl-CoA C-acyltransferase(decarboxylating, oxoacyl- and enoyl-reducing and thioester-hydrolysing); hexadecanoyl-[acp]:NADP+ trans-2-oxidoreductase; thioester-hydrolysing)): NADP + hexadecanoyl-acp = NADPH + H+ + (2E)-Hexadecenoyl-[acp]
- ModelSEED rxn31887 (Hexadecanoyl-[acyl-carrier protein:malonyl-CoA; C-acyltransferase(decarboxylating, oxoacyl- and enoyl-reducing and; Enoyl-[acyl-carrier protein] reductase [NADPH, B-specific]; Enoyl-[acyl-carrier-protein] reductase [NADH]; Hexadecanoyl-[acyl-carrier protein:malonyl-CoA C-acyltransferase(decarboxylating, oxoacyl- and enoyl-reducing and thioester-hydrolysing); hexadecanoyl-[acp]:NADP+ trans-2-oxidoreductase; rxn857_p; thioester-hydrolysing)): NADPH + H+ + (2E)-Hexadecenoyl-[acp] = NADP + hexadecanoyl-acp
